iEC042_1314: Methionine Metabolism
Organism: Escherichia coli 042
14 reactions and 13 genes.

1. S-adenosylhomocysteine nucleosidase (AHCYSNS), EC 3.2.2.9
   S-Adenosyl-L-homocysteine + H2O => Adenine + S-Ribosyl-L-homocysteine  (cytosol)
   Genes: mtn [EC042_0159]

2. S-ribosylhomocysteine cleavage enzyme (RHCCE), EC 4.4.1.21
   S-Ribosyl-L-homocysteine => 4,5-dihydroxy-2,3-pentanedione + L-Homocysteine  (cytosol)
   Genes: luxS [EC042_2884]

3. 4,5-dihydroxy-2,3-pentanedione cyclization (spontaneous) (DHPTDCs2)
   4,5-dihydroxy-2,3-pentanedione => (2R,4S)-2-methyl-2,4-dihydroxydihydrofuran-3-one  (cytosol)
   Genes: none (spontaneous)

4. (2R,4S)-2-methyl-2,3,3,4-tetrahydroxytetrahydrofuran synthesis (spontaneous) (MTHTHFSs)
   H2O + (2R,4S)-2-methyl-2,4-dihydroxydihydrofuran-3-one => (2R,4S)-2-methyl-2,3,3,4-tetrahydroxytetrahydrofuran  (cytosol)
   Genes: none (spontaneous)

5. 4,5-dihydroxy-2,3-pentanedione cyclization (spontaneous) (DHPTDCs)
   4,5-dihydroxy-2,3-pentanedione => H2O + 4-hydroxy-5-methyl-3(2H)-furanone  (cytosol)
   Genes: none (spontaneous)

6. Methionine synthase (METS), EC 2.1.1.13
   5-Methyltetrahydrofolate + L-Homocysteine => H+ + L-Methionine + 5,6,7,8-Tetrahydrofolate  (cytosol)
   Genes: metH [EC042_4381] or metE [EC042_4209]

7. Methionine adenosyltransferase (METAT), EC 2.5.1.6
   ATP + H2O + L-Methionine => S-Adenosyl-L-methionine + Phosphate + Diphosphate  (cytosol)
   Genes: metK [EC042_3149]

8. Methionine oxidation (spontaneous) (METOX1s)
   Hydrogen peroxide + L-Methionine => H2O + L-Methionine Sulfoxide  (cytosol)
   Genes: none (spontaneous)

9. L-methionine-S-oxide reductase (METSOXR1), EC 1.8.4.14, 1.8.4.13
   L-Methionine Sulfoxide + Reduced thioredoxin => H2O + L-Methionine + Oxidized thioredoxin  (cytosol)
   Genes: (msrA [EC042_4701] and trxC [EC042_2788]) or (msrA [EC042_4701] and trxA [EC042_4158])

10. Methionine oxidation 2 (spontaneous) (METOX2s)
   Hydrogen peroxide + L-Methionine => H2O + L-methionine-R-sulfoxide  (cytosol)
   Genes: none (spontaneous)

11. L-methionine-R-sulfoxide reductase (METSOXR2), EC 1.8.4.14
   L-methionine-R-sulfoxide + Reduced thioredoxin => H2O + L-Methionine + Oxidized thioredoxin  (cytosol)
   Genes: (msrB [EC042_1944] and trxC [EC042_2788]) or (msrB [EC042_1944] and trxA [EC042_4158])

12. Homoserine O-succinyltransferase (HSST), EC 2.3.1.46
   L-Homoserine + Succinyl-CoA => Coenzyme A + O-Succinyl-L-homoserine  (cytosol)
   Genes: metA [EC042_4375]

13. O-succinylhomoserine lyase (L-cysteine) (SHSL1), EC 2.5.1.48
   L-Cysteine + O-Succinyl-L-homoserine => L-Cystathionine + H+ + Succinate  (cytosol)
   Genes: metB [EC042_4313]

14. Cystathionine b-lyase (CYSTL), EC 4.4.1.8
   L-Cystathionine + H2O => L-Homocysteine + Ammonium + Pyruvate  (cytosol)
   Genes: malY [EC042_1790] or metC [EC042_3297]

Genes: mtn, malY, metC, metA, metK, metH, metE, msrA, trxC, trxA, msrB, luxS, metB